# DeoR regulon

Organism: Shewanella woodyi ATCC 51908
Source: RegPrecise 3
Regulator type: Transcription factor
Regulation mode: activator
Size: 2 genes in 1 operons
Method: comparative genomics reconstruction; positions are relative to the first gene's start codon

Regulated operons:
- deoD-deoT. Site: TGCGGACTTTTGTCCTTA at -116 (score 5.3). Genes: deoD (Swoo_3422): Purine nucleoside phosphorylase (EC 2.4.2.1); deoT (Swoo_3423): Predicted purine nucleoside transporter, MFS superfamily.

Biological process: Nucleoside utilization
Regulator family: CRP
Regulator locus tag: Swoo_3424
Regulog: DeoR - Shewanellaceae
